Reaction: CPLX0-7677 = EG11969-MONOMER + Zn(2+)
Not balanced or not checked.
Compounds:
- CPLX0-7677 (MNXM507138; seedM:cpd29129)
- EG11969-MONOMER (MNXM511689; seedM:cpd29234)
- Zn(2+) (MNXM729215; chebi:29105), Zn, charge 2, SMILES [Zn+2]

The same reaction in each source database:
- ModelSEED: Zn2+ + EG11969-MONOMER = CPLX0-7677

Names: RXN0-5347.c

Source identifiers: ModelSEED rxn28707
MetaNetX MNXR178450
